Pathway figure: Network of genes targeted by miR-21, based on miRTarBase predictions and analysed by String
Paper: Associations between hepatic miRNA expression, liver triacylglycerols and gut microbiota during metabolic adaptation to high-fat diet in mice. Vincent Blasco-Baque, et al. Diabetologia. 2017;60(4):690-700. PMC6518927, F6
Automatic matches of the figure's words to Homo sapiens gene names (unchecked): SPRY1, SPRY4, TNS1, CBL, SPRY3, SPRY2, PDCD4, GRB2, RB1, PTEN, E2F2, RECK, EZH2, FADD, MMP9, CASP8, SMAD7, SMURF1, TGFBR1, RMND5A, GID4, EIF4E3, CYFIP1

Caption: Network of genes targeted by miR-21, based on miRTarBase predictions and analysed by String. Arrows of different colours identify genes involved in specified pathways: red, hepatocyte apoptotic process; brown, NAFLD; green, insulin signalling; yellow, RIG-I-like receptor signalling pathway
